MNXR206653: reaction in the MetaNetX namespace

Reaction: CO2 + 3 lanosterol = 4 one carbon unit + 3 4,4-dimethyl-5alpha-cholesta-8,14,24-trien-3beta-ol + 2 H2O
Mass and charge balanced.
Compounds:
- CO2 (MNXM13; chebi:16526), CO2, charge 0, SMILES O=C=O
- lanosterol (MNXM736942; chebi:16521), C30H50O, charge 0, SMILES CC(C)=CCC[C@@H](C)[C@H]1CC[C@@]2(C)C3=C(CC[C@]12C)[C@@]1(C)CC[C@H](O)C(C)(C)[C@@H]1CC3
- one carbon unit (MNXM1563628; vmhM:CE5049), CH2*2, charge 0, SMILES [*]C[*]
- 4,4-dimethyl-5alpha-cholesta-8,14,24-trien-3beta-ol (MNXM726167; chebi:17813), C29H46O, charge 0, SMILES CC(C)=CCC[C@@H](C)[C@H]1CC=C2C3=C(CC[C@@]21C)[C@@]1(C)CC[C@H](O)C(C)(C)[C@@H]1CC3
- H2O (WATER; mnx:WATER), H2O, charge 0, SMILES [H]O[H]

The same reaction in each source database:
- VMH RE3181C: Carbon dioxide + 3 lanosterol => 2 Water + 3 4,4-dimethyl-5alpha-cholesta-8,14,24-trien-3beta-ol + 4 one carbon unit
